Drug: Mepyramine (INN)
KEGG drug D08183

## Properties
- Formula: C17H23N3O
- Exact mass: 285.1841
- Mol weight: 285.38

## Efficacy
- Antiallergic, H1 receptor antagonist

## Targets
- HRH1

## Pathways of the targets
- Calcium signaling pathway (hsa04020)
- Neuroactive ligand-receptor interaction (hsa04080)

## Class
- Anti-allergic agent
- DG01557  Histamine receptor antagonist
- DG01482  Histamine receptor H1 antagonist

## Classification
- Anatomical Therapeutic Chemical (ATC) classification > D DERMATOLOGICALS > D04 ANTIPRURITICS, INCL. ANTIHISTAMINES, ANESTHETICS, ETC. > D04A ANTIPRURITICS, INCL. ANTIHISTAMINES, ANESTHETICS, ETC. > D04AA Antihistamines for topical use > D04AA02 Mepyramine
- Anatomical Therapeutic Chemical (ATC) classification > R RESPIRATORY SYSTEM > R06 ANTIHISTAMINES FOR SYSTEMIC USE > R06A ANTIHISTAMINES FOR SYSTEMIC USE > R06AC Substituted ethylene diamines > R06AC01 Mepyramine
- Drug groups > Anti-allergic agent > DG01557  Histamine receptor antagonist > DG01482  Histamine receptor H1 antagonist > DG00382  Mepyramine
- Target-based classification of drugs > G Protein-coupled receptors > Rhodopsin family > Histamine > HRH1

## Comment
- Phenbenzamine derivative
- Same as: C11798
- ATC code: D04AA02 R06AC01
- Chemical structure group: DG00382

## Cross-references
- CAS: 91-84-9
- PubChem: 96024873
- ChEBI: 6762
- PDB-CCD: Y5E[PDBj]
- LigandBox: D08183
- J-GLOBAL: J4.645K
